EC 2.5.1.47: cysteine synthase (BRENDA) (part 12 of 14)
Reaction: O-acetyl-L-serine + hydrogen sulfide = L-cysteine + acetate

pH range:
- altered by immobilization; Chlamydomonas reinhardtii [Leon 1992]
- pH-rate profiles for wild type and H152A mutant with O3-acetyl-L-serine and 5-thio-2-nitrobenzoate as substrates are similar, 100 mM concentrations of 2-(N-morpholino)ethanesulfonic acid (MES), pH 5.5-6.5, 3-(N-morpholino)propanesulfonic acid (MOPS), pH 7.0-7.5, N-(2-hydroxyethyl)piperazine-N'-2-ethanesulfonic acid (HEPES), pH 8.0, and 3-[[tris(hydroxymethyl)]amino]propanesulfonic acid (TAPS), pH 9.0, titrated with KOH; Salmonella enterica subsp. enterica serovar Typhimurium [Tai 2008a]
- pH-rate profiles for wild type and H152A mutant with O3-acetyl-L-serine and beta-chloro-L-alanine as substrates are similar, 100 mM concentrations of 2-(N-morpholino)ethanesulfonic acid (MES), pH 5.5-6.5, 3-(N-morpholino)propanesulfonic acid (MOPS), pH 7.0-7.5, N-(2-hydroxyethyl)piperazine-N'-2-ethanesulfonic acid (HEPES), pH 8.0, and 3-[[tris(hydroxymethyl)]amino]propanesulfonic acid (TAPS), pH 9.0, titrated with KOH; Salmonella enterica subsp. enterica serovar Typhimurium [Tai 2008b]
- 5-6.5; Mimosa pudica [Harun-Ur-Rashid 2018]
- 5.5-7.5; Leucaena leucocephala [Harun-Ur-Rashid 2020]
- 5.5-8 (about 50% of maximal activity at pH 5.5 and pH 8.0); Thermus thermophilus [Mizuno 2002]
- 5.8-9.4; Salmonella enterica subsp. enterica serovar Typhimurium [Becker 1969]
- 6-10 (pH 6: about 55% of maximal activity, pH 10.0: about 40% of maximal activity); Escherichia coli [Zhao 2006]
- 7.3-8.2 (isoenzyme 2); Allochromatium vinosum [Hensel 1981]
- 8-10; Enterobacter sp. [Yanase 1982b]
- 8-9; Arabidopsis thaliana [Bermudez 2010]

Temperature optimum:
- assay performed at room temperature; Salmonella enterica subsp. enterica serovar Typhimurium [Guan 2009]
- 20 °C (assay at); Salmonella enterica subsp. enterica serovar Typhimurium, Haemophilus influenzae [Benoni 2016]
- 20-25 °C (assay at); Salmonella enterica subsp. enterica serovar Typhimurium [Pieroni 2016]
- 22 °C (assay at room temperature); Leucaena leucocephala [Yafuso 2014]
- 25 °C; Microcystis aeruginosa [Lu 2014]
- 25 °C (assay at); Escherichia coli [Ozaki 2009]
- 30 °C (assay at); Arabidopsis thaliana, Streptomyces lavendulae, Escherichia coli [Bermudez 2010, Uda 2013, Nakamura 2015]
- 35 °C (synthesis of mimosine, reaction of EC 2.5.1.52); Leucaena leucocephala [Harun-Ur-Rashid 2020]
- 37 °C; Triticum aestivum [Ascano 1977]
- 37 °C (assay at); Leishmania braziliensis, Entamoeba histolytica [Romero 2015, Mori 2015]
- 40 °C; Leucaena leucocephala [Harun-Ur-Rashid 2020]
- 40 °C (cysteine synthesis); Leucaena leucocephala [Harun-Ur-Rashid 2020]
- 40-60 °C; Methanosarcina thermophila [Borup 2000b]
- 45 °C; Geobacillus stearothermophilus [Omura 2003]
- 50 °C; Synechococcus sp., Chlamydomonas reinhardtii, Mimosa pudica [Diessner 1981, Leon 1953, Leon 1991, Harun-Ur-Rashid 2018]
- 50 °C (chloroplast enzyme); Spinacia oleracea [Droux 1992]
- 50 °C (soluble enzyme, DEAE-immobilized enzyme and silica-immobilized enzyme); Chlamydomonas reinhardtii [Leon 1992]
- 55 °C; Thermus thermophilus [Mizuno 2002]
- 60 °C; Corynebacterium glutamicum [Wada 2004]
- 60 °C (vinylacetate-epoxy-immobilized enzyme and vinylacetate-hydroxy-immobilized enzyme); Chlamydomonas reinhardtii [Leon 1992]
- 62 °C; Oryza sativa Japonica Group [Shen 2019]
- 70 °C (maximal for O-acetyl-L-serine sulfhydrylation at both 70°C and at 80°C); Aeropyrum pernix [Mino 2003a]
- 80 °C (synthesis of L-cystathionine and sulfhydrylation of L-Ser. Maximal for O-acetyl-L-serine sulfhydrylation at both 70°C and at 80°C); Aeropyrum pernix [Mino 2003a]
- 90 °C (synthesis of S-sulfo-L-cysteine); Aeropyrum pernix [Mino 2003a]

Temperature range:
- 35-67 °C (about 50% of maximal activity at 35°C and at 67°C); Thermus thermophilus [Mizuno 2002]
- 42-58 °C (all isoenzymes); Datura inoxia [Kuske 1994]
- 45-65 °C; Synechococcus sp. [Diessner 1981]

pI:
- 6 (calculated from sequence); Oryza sativa Japonica Group [Shen 2019]
- 8.2 (calculated from sequence); Leishmania donovani [Singh 2016]
- 8.7 (calculated from sequence); Leucaena leucocephala [Harun-Ur-Rashid 2020]

pH stability:
- 6-10; Geobacillus stearothermophilus [Omura 2003]
- 6-10 (37°C, 60 min, stable); Enterobacter sp. [Yanase 1982b]
- 8-12 (50°C, 30 min, stable); Thermus thermophilus [Mizuno 2002]

Thermal stability:
- 12 h, about 20% loss of activity; Escherichia coli [Mino 2000]
- pyridoxal 5'-phosphate stabilizes against heat inactivation; Saccharomyces cerevisiae [Yamagata 1976a]
- 100 °C (pH 6.1 and 6.7, 6 h, 10% loss of activity); Aeropyrum pernix [Mino 2003a]
- 2 °C (inactivated above, after a few days); Triticum aestivum [Ascano 1977]
- 20-40 °C (12 h, stable); Escherichia coli [Mino 2000]
- 21 °C (pH 8.0, 50 mM dithiothreitol, 0.08 mM pyridoxal phosphate, 30 min, stable); Methanosarcina thermophila [Borup 2000b]
- 40 °C (stable below); Saccharomyces cerevisiae [Yamagata 1974]
- 45 °C (stable below); Corynebacterium glutamicum [Wada 2004]
- 50 °C (10 min, no loss of activity); Hordeum vulgare [Rosichan 1983]
- 50 °C (10 min, unstable above); Enterobacter sp. [Yanase 1982b]
- 50 °C (2 min, all isoenzymes stable); Spinacia oleracea [Yamaguchi 1995]
- 50 °C (purified recombinant His-tagged enzyme, 1 h, completely stable at); Escherichia coli [Nakamura 2015]
- 55 °C (5 min, 45% loss of activity, without pyridoxal 5'-phosphate); Saccharomyces cerevisiae [Yamagata 1976a]
- 57-60 °C (purified recombinant His-tagged enzyme, 1 h, 50% activity remaining); Escherichia coli [Nakamura 2015]
- 60 °C (1 h, pH 7.5, stable); Escherichia coli [Zhao 2006]
- 60 °C (1 min, no loss of activity); Spinacia oleracea [Yamaguchi 1998]
- 60 °C (10 min, 85% loss of activity); Hordeum vulgare [Rosichan 1983]
- 60 °C (10 min, no loss of activity); Enterobacter sp. [Yanase 1982b]
- 60 °C (12 h, about 15% loss of activity); Escherichia coli [Mino 2000]
- 60 °C (30 min, stable in pH-range of 6.0-10.0); Geobacillus stearothermophilus [Omura 2003]
- 62 °C (10 min, 5% loss of activity); Salmonella enterica subsp. enterica serovar Typhimurium [Kredich 1971]
- 65 °C (2 min, isoenzyme 1 loses 50% loss of activity, isoenzymes 2 loses 25% of its activity, no loss of activity, isoenzyme 3); Spinacia oleracea [Yamaguchi 1995]
- 65 °C (5 min, complete loss of activity); Saccharomyces cerevisiae [Yamagata 1974]
- 65 °C (5 min, complete loss of activity, without pyridoxal 5'-phosphate); Saccharomyces cerevisiae [Yamagata 1976a]
- 65 °C (5 min, unstable above); Salmonella enterica subsp. enterica serovar Typhimurium [Nakamura 1984]
- 67 °C (10 min, 50% loss of activity); Salmonella enterica subsp. enterica serovar Typhimurium [Kredich 1971]
- 70 °C (10 min, 10% loss of activity of immobilized enzyme, 65-80% loss of activity of native enzyme); Chlamydomonas reinhardtii [Leon 1992]
- 70 °C (10 min, 70% loss of activity); Salmonella enterica subsp. enterica serovar Typhimurium [Kredich 1971]
- 70 °C (3 min, stable); Raphanus sativus [Tamura 1976]
- 70 °C (30 min, pH 7.5, stable); Geobacillus stearothermophilus [Omura 2003]
- 70 °C (pH 7.8, 60 min, stable); Thermus thermophilus [Mizuno 2002]
- 70 °C (purified recombinant His-tagged enzyme, 1 h, inactivation); Escherichia coli [Nakamura 2015]
- 77 °C (5 min, complete loss of activity); Salmonella enterica subsp. enterica serovar Typhimurium [Nakamura 1984]
- 80 °C (3 min, unstable); Paracoccus denitrificans, Raphanus sativus [Burnell 1977, Tamura 1976]
- 80 °C (60 min, 10 mM dithiothreitol, less than 10% of activity); Thermus thermophilus [Mizuno 2002]

Stability:
- chloroplast enzyme very unstable; Spinacia oleracea [Droux 1992]
- extended dimeric interface interactions contribute to the stability of the dimer under physiological conditions; Entamoeba histolytica [Chinthalapudi 2008]
- holo-O-acetylserine sulfhydrylase exhibits greater conformational stability than the apoenzyme form. Role of pyridoxal 5'-phosphate in the structural stabilization of O-acetylserine sulfhydrylase; Salmonella enterica subsp. enterica serovar Typhimurium [Bettati 2000]
- relatively stable; Raphanus sativus [Tamura 1976]
- stable to several freeze-thaw cycles; Methanosarcina thermophila [Borup 2000b]
- very unstable; Chlamydomonas reinhardtii [Leon 1953]

Storage:
- -15 C, phosphate buffer, pH 7.2, several months, no loss of activity; Triticum aestivum [Ascano 1977]
- -15 C, potassium phosphate buffer, dithiothreitol, one week, 50% loss of activity; Trifolium repens [Hock Ng 1978]
- -20 C, complete loss of activity after 2 months; Methanosarcina thermophila [Borup 2000b]
- -20 C, phosphate buffer, pH 7.5, glycerol, pyridoxal-5'-phosphate, 8 days, 50% loss of activity; Chlamydomonas reinhardtii [Leon 1953]
- -20 C, polybuffer 74, pH 4.0, glycerol, 4 months; Capsicum annuum [Roemer 1992]
- -20 C, potassium phosphate buffer, pH 6.5, 1 mM EDTA, at least several days, no loss of activity; Saccharomyces cerevisiae [Yamagata 1976a]
- -20 C, Tris-HCl buffer, pH 7.6, bovine serum albumine, 8 months, 10% loss of activity; Salmonella enterica subsp. enterica serovar Typhimurium [Kredich 1971]
- -70°C, Tris-HCl, pH 8.1, glycerol, 6 months, no loss of activity; Datura inoxia [Kuske 1994]
- -80°C, 10% glycerol, stable for more than 3 months; Leishmania donovani [Singh 2016]
- -80°C, 5 mM HEPES, pH 8.0; Salmonella enterica subsp. enterica serovar Typhimurium [Guan 2009]
- 0 C, potassium phosphate buffer, pH 8, mercaptoethanol, EDTA, three months, no loss of activity; Brassica juncea [Ikegami 1988a]
- 0 C, potassium phosphate buffer, pH 8.0, 2-mercaptoethanol, EDTA, several months, no loss of activity; Spinacia oleracea [Murakoshi 1985]
- 2 C, inactivated above, after a few days; Triticum aestivum [Ascano 1977]
- 20 C, room temperature, Tris-HCl buffer, pH 7.6, bovine serum albumine, several days, no loss of activity; Salmonella enterica subsp. enterica serovar Typhimurium [Kredich 1971]
- 4°C, 10-15% glycerol, 24 h, no loss of activity; Leishmania donovani [Singh 2016]

Organic solvents:
- 1,4-dioxane (the activity of enzyme OASS-B gradually decreases as the content of organic solvent increases); Escherichia coli [Nakamura 2015]
- Glycerol (5% glycerol and 5 mM 2-mercaptoethanol are essential for maintaining the long-term stability of the enzyme); Acidithiobacillus ferrooxidans ATCC 23270 [Zheng 2009]
- mercaptoethanol (5% glycerol and 5 mM 2-mercaptoethanol are essential for maintaining the long-term stability of the enzyme); Acidithiobacillus ferrooxidans ATCC 23270 [Zheng 2009]
- N,N-dimethylformamide (the activity of enzyme OASS-B gradually decreases as the content of organic solvent increases); Escherichia coli [Nakamura 2015]

Crystal structure:
- analysis of the three-dimensional crystal structure of O-acetyl-L-serine sulfhydrylase enzyme complexed with cysteine and pyridoxal 5'-phosphate ligands, PDB ID 3BM5, determined by X-ray crystallography; Entamoeba histolytica [Yadava 2015]
- complex with inhibitory pentapeptides MNYDI (10 mM HEPES, pH 8.0, 25 mM NaCl, 8.8 mM peptide), MNKGI (20 mM HEPES, pH 7.5, 20 mM NaCl, 12.5 mM peptide), MNWNI (10 mM HEPES, pH 7.5, 25 mM NaCl, 7.5 mM peptide), MNYFI (20 mM HEPES, pH 8.0, 20 mM NaCl, 12.7 mM peptide), MNENI (10 mM HEPES, pH 7.5, 25 mM NaCl, 9.4 mM peptide), and MNETI (20 mM HEPES, pH 7.5, 20 mM NaCl, 9.4 mM peptide), reservoir solution is 100 mM HEPES, pH 7.5, between 1.8 and 2.1 M (NH4)2SO4, and polyethylene glycol 400, except for the complex with MNWNI (100 mM CAPS, pH 10.5, 1.75 (NH4)2SO4, and 0.2 M Li2SO4), the cryoprotection solution contains glycerol, hanging drop vapor diffusion method, diffraction data are measured at -183°C; Haemophilus influenzae [Salsi 2010b]
- construction of a model of the cysteine synthase complex composed of the enzymes serine-acetyl-transferase SAT and O-acetyl-serine-(thiol)-lyase OAS-TL. Binding energy calculations suggest that, consistent with experiments, a ratio of two OAS-TL dimers to one SAT hexamer is likely; Arabidopsis thaliana [Feldman-Salit 2009]
- crystal structure of the enzyme with chloride bound at an allosteric site and sulfate bound at the active site; Salmonella enterica subsp. enterica serovar Typhimurium [Burkhard 1998, Burkhard 2000]
- hanging drop vapor diffusion method, using 100 mM sodium citrate, pH 5.6, 100 mM ammonium sulfate, 20% (w/v) PEG 4000; Escherichia coli [Claus 2005]
- hanging-drop vapor diffusion method, structure of O-acetylserine sulfhydrylase B solved to 2.3 A; Salmonella enterica subsp. enterica serovar Typhimurium [Chattopadhyay 2007]
- hanging-drop vapour-diffusion method, crystals belong to the tetragonal space group P4(1), with unit cell parameters a = 80.3, b = 80.3, c = 112.2 A, two molecules per asymmetric unit and a complete data set is collected to a resolution of 1.86 A; Entamoeba histolytica [Krishna 2007]
- homology modeling of structure; Mimosa pudica [Harun-Ur-Rashid 2018]
- identification of inhibitors by docking into crystal structure, PDB entry 2Q3C; Mycobacterium tuberculosis [Jean Kumar 2013]
- in complex with C-terminal peptide of serine acetyltransferase; Haemophilus influenzae [Huang 2005]
- in complex with substrate analog citrate, at 1.33 A resolution. The C1-carboxylate of citrate is bound at the carboxylate position of O-acetylserine, whereas the C6-carboxylate adopts two conformations. Modeling of the unnatural substrate 5-thio-2-nitrobenzoate into the structure; Escherichia coli [Zocher 2007]
- molecular docking of substrates; Leucaena leucocephala [Harun-Ur-Rashid 2020]
- native and in complex with its product L-cysteine, 50 mM Tris buffer, pH 8.0, with 150 mM NaCl, hanging drop method at 16°C, 2.3 M ammonium sulfate as precipitant for the complex with 5 mM cysteine in 100 mM Tris, pH 7.2, with increasing glycerol concentrations, diffraction data collection at -173°C; Entamoeba histolytica [Chinthalapudi 2008]
- native protein and mutant K46A with pyridoxal 5-phosphate and methionine covalently linked as an external aldimine; Arabidopsis thaliana [Bonner 2005]
- native protein at 1.86 A resolution, in complex with product cysteine at 2.4 A resolution. The dimeric interface lacks a chloride binding site. The N-terminal extension participates in dimeric interactions in a domain swapping manner. Sulfate is bound in the active site of the native structure, which is replaced by cysteine in the cysteine bound form; Entamoeba histolytica [Chinthalapudi 2008]
- purified isozyme CysK1, hanging drop vapor diffusion technique, mixing of 10 mg/ml protein solution with an equal volume of reservoir solution containing 0.1 M MOPS, pH 6.0, 60% 2-methyl-2,4-pentanediol, 16°C, X-ray diffraction structure determination and analysis at 2.30 A resolution, molecular replacement using the coordinates of Mycobacterium tuberculosis OASS, PDB ID 2Q3B, as the search model; Microcystis aeruginosa [Lu 2014]
- purified isozyme CysK2 in complex with cystine, hanging drop vapor diffusion technique, mixing of 10 mg/ml protein solution with an equal volume of reservoir solution containing 1.5 M (NH4)2SO4, 0.1M Bis-Tris-propane, pH 7.0, and 10 mM cystine, 16°C, X-ray diffraction structure determination and analysis at 1.91 A resolution, molecular replacement using the coordinates of Mycobacterium tuberculosis OASS, PDB ID 2Q3B, as the search model; Microcystis aeruginosa [Lu 2014]
- structural model based on crystallographic data; Salmonella enterica subsp. enterica serovar Typhimurium [Burkhard 1998]
- structures of the enzyme without acetate, the complex formed by the K127A mutant with the external Schiff base of pyridoxal 5'-phosphate with O-phosphoserine, and the complex formed by the K127A mutant with the external Schiff base of pyridoxal 5'-phosphate with O-acetylserine, to 2.1 A resolution. No significant difference is seen in the overall structure between the free and complexed forms of the enzyme. The side chains of T152, S153, and Q224 interact with the carboxylate of the substrate. The position of R297 is significantly unchanged in the complex of the K127A mutant with the external Schiff base, allowing enough space for an interaction with O-phosphoserine. The positively charged environment around the entrance of the active site including S153 and R297 is important for accepting negatively charged substrates; Aeropyrum pernix [Nakamura 2012]
- the X-ray structure of three (MNWNI, MNYDI, and MNENI) high affinity pentapeptide-OASS complexes are compared with the docked poses; Haemophilus influenzae [Salsi 2010b]
- to 1.8 A resolution. The biologically active unit, a dimer, constitutes the asymmetric unit. Subunit A contains residues 3-213 and 241-333, whilst subunit B comprises residues 4-214 and 241-333. A surface loop from residues 214 to 241 is disordered. The subunit contains two domains. The smaller domain I is constructed by residues 51-158, which primarily form a four-stranded beta-sheet surrounded by four alpha-helices. The larger domain II comprises residues 21-50 and 159-306. Domain II contains four alpha-helices and six beta-strands which, together with a beta-strand contributed from the partner-subunit domain I, form a seven-membered beta-sheet. In addition, residues 307-333 at the C-terminus form an extended helix-loop-helix structure that stretches across the surface of the partner subunit; Leishmania major [Fyfe 2012]
- to 2.2 A resolution; Bacillus anthracis [Devi 2017]
- to 2.4 A resolution; Lactiplantibacillus plantarum [Matoba 2017]
- to elucidate the structural basis of protein–protein interactions in the plant Cys synthase complex, the crystal structure of Arabidopsis thaliana O-acetylserine sulfhydrylase bound with a peptide corresponding to the C-terminal 10 residues of Arabidopsis serine acetyltransferase (C10 peptide) is determiend at 2.9 A resolution Arabidopsis thaliana; Arabidopsis thaliana [Francois 2006]
- trapping of the alpha-aminoacrylate reaction intermediate and determination of its structure by cryocrystallography, 2.2 A resolution. Determination of the crystal structure of the enzyme bound to an inhibitory four-residue peptide derived from the C-terminus of Mycobacterium tuberculosis CysE (SAT, Rv2335). The structure of this inhibited form of CysK1 may provide the basis for the design of strong binding inhibitors of this enzyme; Mycobacterium tuberculosis [Schnell 2007]
- wild-type and mutant K43A, to 2.25 and 1.9 A resolution, respectively. Each monomer of DcsD takes a typical fold of type II pyridoxal 5'-phosphate enzymes with the cofactor pyridoxal 5'-phosphate covalently bound to invariant Lys residue (Lys43) at the active site. The pyridine ring of pyridoxal 5'-phoshate makes hydrogen bonds with invariant Asn73 and Ser265 residues. Its phosphate group makes hydrogen bonds with Gly177, Thr178, Thr179 and Thr181 residues; Streptomyces lavendulae [Uda 2015]

References:
[Burnell 1977] Burnell, J.N.; Whatley, F.R. Sulphur metabolism in Paracoccus denitrificans. Purification, properties and regulation of serine transacetylase, O-acetylserine sulphydrylase and beta-cystathionase (1977), Biochim. Biophys. Acta, 481, 246-265.
[Kredich 1971] Kredich, N.M.; Becker, M.A. Cysteine biosynthesis: serine transacetylase and O-acetylserine sulfhydrylase (1971), Methods Enzymol., 17 B, 459-470.
[Becker 1969] Becker, M.A.; Kredich, N.M.; Tomkins, G.M. The purification and characterization of O-acetylserine sulfhydrylase-A from Salmonella typhimurium (1969), J. Biol. Chem., 244, 2418-2427.
[Yamagata 1974] Yamagata, S.; Takeshima, K.; Naiki, N. Evidence for the identity of O-acetylserine sulfhydrylase with O-acetylhomoserine sulfhydrylase in yeast (1974), J. Biochem., 75, 1221-1229.
[Tamura 1976] Tamura, G.; Iwasawa, T.; Masada, M.; Fukushima, K. Some properties of cysteine synthase from radish roots (1976), Agric. Biol. Chem., 40, 637-638.
[Yamagata 1976a] Yamagata, S.; Takeshima, K. O-Acetylserine and O-acetylhomoserine sulfhydrylase of yeast. Further purification and characterization as a pyridoxal enzyme (1976), J. Biochem., 80, 777-785.
[Ascano 1977] Ascano, A.; Nicholas, D.J.D. Purification and properties of O-acetyl-L-serine sulphhydrolase from wheat leaves (1977), Phytochemistry, 16, 889-893.
[Hock Ng 1978] Hock Ng, B.; Anderson, J.W. Chloroplast cysteine synthases of Trifolium repens and Pisum sativum (1978), Biochemistry, 17, 879-885.
[Diessner 1981] Diessner, W.; Schmidt, A. Isoenzymes of cysteine synthase in the cyanobacterium Synechococcus 6301 (1981), Z. Pflanzenphysiol., 102, 57-68.
[Hensel 1981] Hensel, G.; Trueper, H.G. O-acetylserine sulfhydrylase and S-sulfocysteine synthase activities of Chromatium vinosum (1981), Arch. Microbiol., 130, 228-233.
[Yanase 1982b] Yanase, H.; Sakai, T.; Tonomura, K. Some properties of a beta-cyanoalanine-forming enzyme of Enterobacter sp. 10-1 (1982), Agric. Biol. Chem., 46, 363-369.
[Rosichan 1983] Rosichan, J.L.; Blake, N.; Stallard, R.; Owais, W.M.; Kleinhofs, A.; Nilan, R.A. O-acetylserine (thiol)-lyase from barley converts sodium azide to a mutagenic metabolite (1983), Biochim. Biophys. Acta, 748, 367-373.
[Nakamura 1984] Nakamura, T.; Iwahashi, A.; Eguchi, Y. Enzymatic proof for the identity of the S-sulfocysteine synthase and cysteine synthase B of Salmonella typhimurium (1984), J. Bacteriol., 158, 1122-1127.
[Murakoshi 1985] Murakoshi, I.; Ikegami, F.; Kaneko, M. Purification and properties of cysteine synthase from Spinacia oleracea (1985), Phytochemistry, 24, 1907-1911.
[Ikegami 1988a] Ikegami, F.; Kaneko, M.; Kobori, M.; Murakoshi, I. Purification and characterization of cysteine synthase from Brassica juncea (1988), Phytochemistry, 27, 3379-3383.
[Leon 1953] Leon, J.; Romero, L.C.; Galvan, F.; Vega, J.M. Purification and physicochemical characterization of O-acetyl-L-serine sulfhydrylase from Chlamydomonas reinhardtii (1953), Plant Sci., 53, 93-99.
[Yamaguchi 1995] Yamaguchi, T.; Masada, M. Comparative studies on cysteine synthase isozymes from spinach leaves (1995), Biochim. Biophys. Acta, 1251, 91-98.
[Leon 1991] Leon, J.; Vega, J.M. Separation and regulatory properties of O-acetyl-L-serine sulfhydrylase isoenzymes from Chlamydomonas reinhardtii (1991), Plant Physiol. Biochem., 29, 595-599.
[Leon 1992] Leon, J.; Vega, J.M. Effect of immobilization on the kinetic ans stability properties of o-acetyl-L-serine sulfhydrylase from Chlamydomonas reinhardtii (1992), Biocatalysis, 7, 29-35.
[Roemer 1992] Roemer, S.; d'Harlingue, A.; Camara, B.; Schantz, R.; Kuntz, M. Cysteine synthase from Capsicum annuum chromoplasts. Characterization and cDNA cloning of an up-regulated enzyme during fruit development (1992), J. Biol. Chem., 267, 17966-17970.
[Kuske 1994] Kuske, C.R.; Ticknor, L.O.; Guzman, E.; Gurley, L.R.; Valdez, J.G.; Thompson, M.E.; Jackson, P.J. Purification and characterization of O-acetylserine sulfhydrylase isoenzymes from Datura innoxia (1994), J. Biol. Chem., 269, 6223-6232.
[Burkhard 1998] Burkhard, P.; Rao, G.S.J.; Hohenester, E.; Schnackerz, K.D.; Cook, P.F.; Jansonius, J.N. Three-dimensional structure of O-acetylserine sulfhydrylase from Salmonella typhimurium (1998), J. Mol. Biol., 283, 121-133.
[Yamaguchi 1998] Yamaguchi, T.; Zhu, X.; Masada, M. Purification and characterization of a novel cysteine synthase isozyme from spinach hydrated seeds (1998), Biosci. Biotechnol. Biochem., 62, 501-507.
[Droux 1992] Droux, M.; Martin, J.; Sajus, P.; Douce, R. Purification and characterization of O-acetylserine (thiol) lyase from spinach chloroplasts (1992), Arch. Biochem. Biophys., 295, 379-390.
[Mino 2000] Mino, K.; Yamanoue, T.; Sakiyama, T.; Eisaki, N.; Matsuyama, A.; Nakanishi, K. Effects of bienzyme complex formation of cysteine synthetase from Escherichia coli on some properties and kinetics (2000), Biosci. Biotechnol. Biochem., 64, 1628-1640.
[Mizuno 2002] Mizuno, Y.; Miyashita, Y.; Yamagata, S.; Iwama, T.; Akamatsu, T. Cysteine synthase of an extremely thermophilic bacterium, Thermus thermophilus HB8 (2002), Biosci. Biotechnol. Biochem., 66, 549-557.
[Mino 2003a] Mino, K.; Ishikawa, K. Characterization of a novel thermostable O-acetylserine sulfhydrylase from Aeropyrum pernix K1 (2003), J. Bacteriol., 185, 2277-2284.
[Borup 2000b] Borup, B.; Ferry, J.G. O-Acetylserine sulfhydrylase from Methanosarcina thermophila (2000), J. Bacteriol., 182, 45-50.
[Bettati 2000] Bettati, S.; Benci, S.; Campanini, B.; Raboni, S.; Chirico, G.; Beretta, S.; Schnackerz, K.D.; Hazlett, T.L.; Gratton, E.; Mozzarelli, A. Role of pyridoxal 5'-phosphate in the structural stabilization of O-acetylserine sulfhydrylase (2000), J. Biol. Chem., 275, 40244-40251.
[Burkhard 2000] Burkhard, P.; Tai, C.H.; Jansonius, J.N.; Cook, P.F. Identification of an allosteric anion-binding site on O-acetylserine sulfhydrylase: structure of the enzyme with chloride bound (2000), J. Mol. Biol., 303, 279-286.
[Omura 2003] Omura, H.; Kuroda, M.; Kobayashi, M.; Shimizu, S.; Yoshida, T.; Nagasawa, T. Purification, characterization and gene cloning of thermostable O-acetyl-L-serine sulfhydrylase forming b-cyano-L-alanine (2003), J. Biosci. Bioeng., 95, 470-475.
[Claus 2005] Claus, M.T.; Zocher, G.E.; Maier, T.H.; Schulz, G.E. Structure of the O-acetylserine sulfhydrylase isoenzyme CysM from Escherichia coli (2005), Biochemistry, 44, 8620-8626.
[Wada 2004] Wada, M.; Awano, N.; Yamazawa, H.; Takagi, H.; Nakamori, S. Purification and characterization of O-acetylserine sulfhydrylase of Corynebacterium glutamicum (2004), Biosci. Biotechnol. Biochem., 68, 1581-1583.
[Huang 2005] Huang, B.; Vetting, M.W.; Roderick, S.L. The active site of O-acetylserine sulfhydrylase is the anchor point for bienzyme complex formation with serine acetyltransferase (2005), J. Bacteriol., 187, 3201-3205.
[Bonner 2005] Bonner, E.R.; Cahoon, R.E.; Knapke, S.M.; Jez, J.M. Molecular basis of cysteine biosynthesis in plants: Structural and functional analysis of O-acetylserine sulfhydrylase from Arabidopsis thaliana (2005), J. Biol. Chem., 280, 38803-38813.
[Krishna 2007] Krishna, C.; Jain, R.; Kashav, T.; Wadhwa, D.; Alam, N.; Gourinath, S. Crystallization and preliminary crystallographic analysis of cysteine synthase from Entamoeba histolytica (2007), Acta Crystallogr. Sect. F, F63, 512-515.
[Chattopadhyay 2007] Chattopadhyay, A.; Meier, M.; Ivaninskii, S.; Burkhard, P.; Speroni, F.; Campanini, B.; Bettati, S.; Mozzarelli, A.; Rabeh, W.M.; Li, L.; Cook, P.F. Structure, mechanism, and conformational dynamics of O-acetylserine sulfhydrylase from Salmonella typhimurium: comparison of A and B isozymes (2007), Biochemistry, 46, 8315-8330.
[Schnell 2007] Schnell, R.; Oehlmann, W.; Singh, M.; Schneider, G. Structural insights into catalysis and inhibition of O-acetylserine sulfhydrylase from Mycobacterium tuberculosis: Crystal structures of the enzyme - alpha -aminoacrylate intermediate and an enzyme-inhibitor complex (2007), J. Biol. Chem., 282, 23473-23481.
[Francois 2006] Francois, J.A.; Kumaran, S.; Jez, J.M. Structural basis for interaction of O-acetylserine sulfhydrylase and serine acetyltransferase in the Arabidopsis cysteine synthase complex (2006), Plant Cell, 18, 3647-3655.
[Zhao 2006] Zhao, C.; Kumada, Y.; Imanaka, H.; Imamura, K.; Nakanishi, K. Cloning, overexpression, purification, and characterization of O-acetylserine sulfhydrylase-B from Escherichia coli (2006), Protein Expr. Purif., 47, 607-613.
[Tai 2008a] Tai, C.H.; Rabeh, W.M.; Guan, R.; Schnackerz, K.D.; Cook, P.F. Role of histidine-152 in cofactor orientation in the PLP-dependent O-acetylserine sulfhydrylase reaction (2008), Arch. Biochem. Biophys., 472, 115-125.
[Tai 2008b] Tai, C.H.; Rabeh, W.M.; Guan, R.; Schnackerz, K.D.; Cook, P.F. Effect of mutation of lysine-120, located at the entry to the active site of O-acetylserine sulfhydrylase-A from Salmonella typhimurium (2008), Biochim. Biophys. Acta, 1784, 629-637.
[Zocher 2007] Zocher, G.; Wiesand, U.; Schulz, G.E. High resolution structure and catalysis of O-acetylserine sulfhydrylase isozyme B from Escherichia coli (2007), FEBS J., 274, 5382-5389.
[Feldman-Salit 2009] Feldman-Salit, A.; Wirtz, M.; Hell, R.; Wade, R.C. A mechanistic model of the cysteine synthase complex (2009), J. Mol. Biol., 386, 37-59.
[Chinthalapudi 2008] Chinthalapudi, K.; Kumar, M.; Kumar, S.; Jain, S.; Alam, N.; Gourinath, S. Crystal structure of native O-acetyl-serine sulfhydrylase from Entamoeba histolytica and its complex with cysteine: structural evidence for cysteine binding and lack of interactions with serine acetyl transferase (2008), Proteins, 72, 1222-1232.
[Guan 2009] Guan, R.; Nimmo, S.A.; Schnackerz, K.D.; Cook, P.F. (31)P NMR studies of O-acetylserine sulfhydrylase-B from Salmonella typhimurium (2009), Arch. Biochem. Biophys., 487, 85-90.
[Zheng 2009] Zheng, C.; Nie, L.; Qian, L.; Wang, Z.; Liu, G.; Liu, J. K30, H150, and H168 Are Essential Residues for Coordinating Pyridoxal 5-Phosphate of O-Acetylserine Sulfhydrylase from Acidithiobacillus ferrooxidans (2009), Curr. Microbiol., 60, 461-465.
[Ozaki 2009] Ozaki, S.; Nakahara, A.; Sakaguchi, C. Mutagenesis of Gln-142 and Phe-143 of O-acetylserine sulfhydrylase (2009), J. Biochem. Mol. Biol. Biophys., 4, 117-124.
[Salsi 2010b] Salsi, E.; Bayden, A.S.; Spyrakis, F.; Amadasi, A.; Campanini, B.; Bettati, S.; Dodatko, T.; Cozzini, P.; Kellogg, G.E.; Cook, P.F.; Roderick, S.L.; Mozzarelli, A. Design of O-acetylserine sulfhydrylase inhibitors by mimicking nature (2010), J. Med. Chem., 53, 345-356.
[Bermudez 2010] Bermudez, M.A.; Paez-Ochoa, M.A.; Gotor, C.; Romero, L.C. Arabidopsis S-sulfocysteine synthase activity is essential for chloroplast function and long-day light-dependent redox control (2010), Plant Cell, 22, 403-416.
[Fyfe 2012] Fyfe, P.K.; Westrop, G.D.; Ramos, T.; Mueller, S.; Coombs, G.H.; Hunter, W.N. Structure of Leishmania major cysteine synthase (2012), Acta Crystallogr. Sect. F, 68, 738-743.
[Uda 2013] Uda, N.; Matoba, Y.; Kumagai, T.; Oda, K.; Noda, M.; Sugiyama, M . Establishment of an in vitro D-cycloserine-synthesizing system by using O-ureido-L-serine synthase and D-cycloserine synthetase found in the biosynthetic pathway (2013), Antimicrob. Agents Chemother., 57, 2603-2612.
[Jean Kumar 2013] Jean Kumar, V.U.; Poyraz, O.; Saxena, S.; Schnell, R.; Yogeeswari, P.; Schneider, G.; Sriram, D. Discovery of novel inhibitors targeting the Mycobacterium tuberculosis O-acetylserine sulfhydrylase (CysK1) using virtual high-throughput screening (2013), Bioorg. Med. Chem. Lett., 23, 1182-1186.
[Nakamura 2012] Nakamura, T.; Kawai, Y.; Kunimoto, K.; Iwasaki, Y.; Nishii, K.; Kataoka, M.; Ishikawa, K. Structural analysis of the substrate recognition mechanism in O-phosphoserine sulfhydrylase from the hyperthermophilic archaeon Aeropyrum pernix K1 (2012), J. Mol. Biol., 422, 33-44.
[Romero 2015] Romero, I.; Tellez, J.; Romanha, A.J.; Steindel, M.; Grisard, E.C. Upregulation of cysteine synthase and cystathionine beta-synthase contributes to Leishmania braziliensis survival under oxidative stress (2015), Antimicrob. Agents Chemother., 59, 4770-4781.
[Yafuso 2014] Yafuso, J.T.; Negi, V.S.; Bingham, J.P.; Borthakur, D. An O-acetylserine (thiol) lyase from Leucaena leucocephala is a cysteine synthase but not a mimosine synthase (2014), Appl. Biochem. Biotechnol., 173, 1157-1168.
[Lu 2014] Lu, M.; Xu, B.Y.; Zhou, K.; Cheng, W.; Jiang, Y.L.; Chen, Y.; Zhou, C.Z. Structural and biochemical analyses of Microcystis aeruginosa O-acetylserine sulfhydrylases reveal a negative feedback regulation of cysteine biosynthesis (2014), Biochim. Biophys. Acta, 1844, 308-315.
[Nakamura 2015] Nakamura, T.; Asai, S.; Nakata, K.; Kunimoto, K.; Oguri, M.; Ishikawa, K. Thermostability and reactivity in organic solvent of O-phospho-L-serine sulfhydrylase from hyperthermophilic archaeon Aeropyrum pernix K1 (2015), Biosci. Biotechnol. Biochem., 79, 1280-1286.
[Uda 2015] Uda, N.; Matoba, Y.; Oda, K.; Kumagai, T.; Sugiyama, M. The structural and mutational analyses of O-ureido-L-serine synthase necessary for D-cycloserine biosynthesis (2015), FEBS J., 282, 3929-3944.
[Benoni 2016] Benoni, R.; Pertinhez, T.A.; Spyrakis, F.; Davalli, S.; Pellegrino, S.; Paredi, G.; Pezzotti, A.; Bettati, S.; Campanini, B.; Mozzarelli, A. Structural insight into the interaction of O-acetylserine sulfhydrylase with competitive, peptidic inhibitors by saturation transfer difference-NMR (2016), FEBS Lett., 590, 943-953.
[Mori 2015] Mori, M.; Jeelani, G.; Masuda, Y.; Sakai, K.; Tsukui, K.; Waluyo, D.; Tarwadi, D.; Watanabe, Y.; Nonaka, K.; Matsumoto, A.; Omura, S.; Nozaki, T.; Shiomi, K. Identification of natural inhibitors of Entamoeba histolytica cysteine synthase from microbial secondary metabolites (2015), Front. Microbiol., 6, 962.
[Pieroni 2016] Pieroni, M.; Annunziato, G.; Beato, C.; Wouters, R.; Benoni, R.; Campanini, B.; Pertinhez, T.A.; Bettati, S.; Mozzarelli, A.; Costantino, G. Rational design, synthesis, and preliminary structure-activity relationships of alpha-substituted-2-phenylcyclopropane carboxylic acids as inhibitors of Salmonella typhimurium O-acetylserine sulfhydrylase (2016), J. Med. Chem., 59, 2567-2578.
[Yadava 2015] Yadava, U.; Shukla, B.K.; Roychoudhury, M.; Kumar, D. Pyrazolo[3,4-d]pyrimidines as novel inhibitors of O-acetyl-L-serine sulfhydrylase of Entamoeba histolytica: an in silico study (2015), J. Mol. Model., 21, 96.
[Devi 2017] Devi, S.; Abdul Rehman, S.A.; Tarique, K.F.; Gourinath, S. Structural characterization and functional analysis of cystathionine beta-synthase an enzyme involved in the reverse transsulfuration pathway of Bacillus anthracis (2017), FEBS J., 284, 3862-3880 .
[Matoba 2017] Matoba, Y.; Yoshida, T.; Izuhara-Kihara, H.; Noda, M.; Sugiyama, M. Crystallographic and mutational analyses of cystathionine beta-synthase in the H2S-synthetic gene cluster in Lactobacillus plantarum (2017), Protein Sci., 26, 763-783 .
[Singh 2016] Singh, K.; Singh, K.P.; Equbal, A.; Suman, S.S.; Zaidi, A.; Garg, G.; Pandey, K.; Das, P.; Ali, V. Interaction between cysteine synthase and serine O-acetyltransferase proteins and their stage specific expression in Leishmania donovani (2016), Biochimie, 131, 29-44 .
[Harun-Ur-Rashid 2018] Harun-Ur-Rashid, M.H.; Iwasaki, H.; Oogai, S.; Fukuta, M.; Parveen, S.; Hossain, M.A.; Anai, T.; Oku, H. Molecular characterization of cytosolic cysteine synthase in Mimosa pudica (2018), J. Plant Res., 131, 319-329 .
[Harun-Ur-Rashid 2020] Harun-Ur-Rashid, M.; Oogai, S.; Parveen, S.; Inafuku, M.; Iwasaki, H.; Fukuta, M.; Amzad Hossain, M.; Oku, H. Molecular cloning of putative chloroplastic cysteine synthase in Leucaena leucocephala (2020), J. Plant Res., 133, 95-108 .
[Shen 2019] Shen, J.; Su, Y.; Zhou, C.; Zhang, F.; Zhou, H.; Liu, X.; Wu, D.; Yin, X.; Xie, Y.; Yuan, X. A putative rice l-cysteine desulfhydrase encodes a true L-cysteine synthase that regulates plant cadmium tolerance (2019), Plant Growth Regul., 89, 217-226 .